Organism: Homo sapiens
Source: HGNC, mainclass

Members (4):
CTRB1, CTRB2, CTRC, CTRL

Category: Chymotrypsins